Type: protein family
Organism: Homo sapiens

Curated causal relations that act on it:
TP53 (Cellular tumor antigen p53) up-regulates [this protein family] (indirect).
  Evidence (PMID 15073170; Homo sapiens): Rather, p53 expression stimulates the serine/threonine kinase ribosomal s6 kinase 1 (rsk1), which in turn phosphorylates the p65 subunit of nf-kb.

ERK1/2 (protein family: MAPK3, MAPK1) up-regulates the activity of [this protein family] by phosphorylation at Ser363 (TSRTPKDsPGIPPSA), Ser732 (RRVRKLPsTTL), Ser221 (DHEKKAYsFCGTVEY), Thr573 (AENGLLMtPCYTANF), Ser380 (HQLFRGFsFVATGLM), Thr359 (DTEFTSRtPKDSPGI).
  Evidence (PMID 9430688; Chlorocebus aethiops, COS cell): Several lines of evidence indicate that the mapkap-k1 isoforms are also activated by mapks in vivo via the ras-dependent protein kinase cascade that is triggered by growth factors or tumor-promoting phorbol esters, such as phorbol 12-myristate 13-acetate (pma). here we identify six sites in mapkap-k1a that become phosphorylated in transfected cos-1 cells. The inactive form of mapkap-k1a in unstimulated cells is partially phosphorylated at ser222 and ser733. Stimulation with phorbol 12-myristate 13-acetate induces the phosphorylation of thr360, ser364, thr574, and ser381 and increases the phosphorylation of ser222 and ser733.

GSK3B (Glycogen synthase kinase-3 beta) up-regulates the activity of [this protein family] by phosphorylation.
  Evidence (PMID 33081032; Homo sapiens): GSK3β regulates S6K1 activity positively through modulating phosphorylation of S6K1 at p.Ser371.

Gbeta (protein family: GNB5, GNB3, GNB1, GNB2, GNB4) up-regulates the activity of [this protein family] by phosphorylation.
  Evidence (PMID 12832467; Homo sapiens, HEK-293 cell; inferred from 70% family members): Phosphorylation of p90 ribosomal S6 kinase (RSK) regulates extracellular signal-regulated kinase docking and RSK activity.Erk-activates the rsk family of serine/threonine kinases,rsk1, rsk2, and rsk3.

MAPK1 (Mitogen-activated protein kinase 1) up-regulates the activity of [this protein family] by phosphorylation at Ser221 (DHEKKAYsFCGTVEY), Thr573 (AENGLLMtPCYTANF), Ser363 (TSRTPKDsPGIPPSA), Ser732 (RRVRKLPsTTL), Ser380 (HQLFRGFsFVATGLM), Thr359 (DTEFTSRtPKDSPGI).
  Evidence (PMID 9430688; Chlorocebus aethiops): Several lines of evidence indicate that the mapkap-k1 isoforms are also activated by mapks in vivo via the ras-dependent protein kinase cascade that is triggered by growth factors or tumor-promoting phorbol esters, such as phorbol 12-myristate 13-acetate (pma). here we identify six sites in mapkap-k1a that become phosphorylated in transfected cos-1 cells. The inactive form of mapkap-k1a in unstimulated cells is partially phosphorylated at ser222 and ser733. Stimulation with phorbol 12-myristate 13-acetate induces the phosphorylation of thr360, ser364, thr574, and ser381 and increases the phosphorylation of ser222 and ser733.
  Evidence (PMID 12832467; Homo sapiens): Efficient rsk activation by erk requires its interaction through a docking site located near the c terminus of rsk
  Evidence (PMID 9687510; Homo sapiens): Thus, MAPK1/ERK1 and MAPK2/ERK2 activate three closely related protein kinases known as MAPK_activated protein kinases_1a, _1b and _1c (MAPKAP_K1a/b/c; also known as RSK1/2/3)

MAPK3 (Mitogen-activated protein kinase 3) up-regulates the activity of [this protein family] by phosphorylation at Thr359 (DTEFTSRtPKDSPGI), Thr573 (AENGLLMtPCYTANF), Ser732 (RRVRKLPsTTL), Ser380 (HQLFRGFsFVATGLM), Ser363 (TSRTPKDsPGIPPSA), Ser221 (DHEKKAYsFCGTVEY).
  Evidence (PMID 9430688; Chlorocebus aethiops, COS-1 cell): Several lines of evidence indicate that the mapkap-k1 isoforms are also activated by mapks in vivo via the ras-dependent protein kinase cascade that is triggered by growth factors or tumor-promoting phorbol esters, such as phorbol 12-myristate 13-acetate (pma). here we identify six sites in mapkap-k1a that become phosphorylated in transfected cos-1 cells. The inactive form of mapkap-k1a in unstimulated cells is partially phosphorylated at ser222 and ser733. Stimulation with phorbol 12-myristate 13-acetate induces the phosphorylation of thr360, ser364, thr574, and ser381 and increases the phosphorylation of ser222 and ser733.
  Evidence (PMID 12832467; Homo sapiens, HEK-293 cell): Phosphorylation of p90 ribosomal S6 kinase (RSK) regulates extracellular signal-regulated kinase docking and RSK activity.Erk-activates the rsk family of serine/threonine kinases,rsk1, rsk2, and rsk3.
  Evidence (PMID 8387505; Mus musculus): The pp90rsk phosphothreonine content paralleled the ERK1 activity more closely than the phosphoserine level. These results provide compelling evidence that in fibroblasts and PC12 cells ERK1 plays a direct role in the phosphorylation of pp90rsk and that pp90rsk represents a physiologically relevant substrate of extracellular-regulated kinases

MTOR (Serine/threonine-protein kinase mTOR) up-regulates the activity of [this protein family] by phosphorylation at Thr390 (DSKFTRQtPVDSPDD).
  Evidence (PMID 11914378; Homo sapiens): Thr229 phosphorylation requires prior phosphorylation of the Ser/Thr-Pro sites in the autoinhibitory domain and Thr389 in the linker domain,[…] Moreover, in vitro mTOR directly phosphorylates Ser371, and this event modulates Thr389phosphorylation by mTOR, compatible with earlier in vivo findings.

PDPK1 (3-phosphoinositide-dependent protein kinase 1) up-regulates the activity of [this protein family] by phosphorylation at Ser221 (DHEKKAYsFCGTVEY).
  Evidence (PMID 10480933; Chlorocebus aethiops, COS-7 cell): 90-kDa ribosomal S6 kinase is phosphorylated and activated by 3-phosphoinositide-dependent protein kinase-1.

[this protein family] (protein family: RPS6KA5, RPS6KA4, RPS6KA3, RPS6KA2, RPS6KA1) up-regulates the activity of [this protein family] by phosphorylation at Ser221 (DHEKKAYsFCGTVEY).
  Evidence (PMID 20048145; Homo sapiens, HEK-293 cell): Herein, we demonstrate that the n-terminal kinase domain (ntk) of rsk1 is necessary for interactions with pkarialpha. Substitution of the activation loop phosphorylation site (ser-221) in the ntk with the negatively charged asp residue abrogated the association between rsk1 and pkarialpha.

mTORC1 (complex: MTOR, RPTOR, DEPTOR, AKT1S1, MLST8) up-regulates the activity of [this protein family] by phosphorylation at Thr390 (DSKFTRQtPVDSPDD).
  Evidence (PMID 11914378; Homo sapiens): Thr229 phosphorylation requires prior phosphorylation of the Ser/Thr-Pro sites in the autoinhibitory domain and Thr389 in the linker domain [..]. Moreover, in vitro mTOR directly phosphorylates Ser371, and this event modulates Thr389phosphorylation by mTOR, compatible with earlier in vivo findings.

Regulated entity: RPS6K
Identifier: SIGNOR-PF26
Members: RPS6KA5, RPS6KA4, RPS6KA3, RPS6KA2, RPS6KA1